Curated chemical-gene interactions, Comparative Toxicogenomics Database
Organism: Bos taurus

Interactions in context:
- the compound inhibits the reaction [[ALB protein binds to Oleic Acid] which results in increased chemical synthesis of Reactive Oxygen Species] (PMID 16837928)
- the compound inhibits the reaction [[ALB protein binds to Oleic Acid] which results in increased expression of IL6 protein] (PMID 16837928)
- the compound inhibits the reaction [[Glucose results in increased chemical synthesis of Superoxides] which results in decreased activity of GAPDH protein] (PMID 11050244)
- the compound inhibits the reaction [Glucose results in decreased phosphorylation of SP1 protein] (PMID 11050244)
- the compound inhibits the reaction [Glucose results in increased O-linked glycosylation of SP1 protein] (PMID 11050244)

Compound: Carbonyl Cyanide m-Chlorophenyl Hydrazone (MeSH D002258)
